A compound

Properties:
  Formula: C45H72N7O18P3S
  Exact mass: 1123.3867
  Mol weight: 1124.0756

Reactions:
  this compound + NAD+ <=> 3-Oxochol-4-en-24-oyl-CoA + NADH + H+ (R12105, EC 1.3.1.114)

The compound described above: 3-Oxocholan-24-oyl-CoA
KEGG compound C21905
